A drug

[Properties]
- Formula: C35H38N4O6
- Exact mass: 610.2791
- Mol weight: 610.70

[Efficacy]
- Antihypertensive, Calcium channel blocker

[Targets]
- CACNA1-L

[Pathways of the targets]
- Calcium signaling pathway (hsa04020)
- Cardiac muscle contraction (hsa04260)
- Adrenergic signaling in cardiomyocytes (hsa04261)
- Vascular smooth muscle contraction (hsa04270)

[Metabolism]
- Enzyme: CYP3A4

[Class]
- Cardiovascular agent
- DG01575  Calcium channel blocker
- DG01496  Calcium channel L type blocker
- DG03231  Antihypertensive
- DG01928  Dihydropyridine calcium channel blocker
- Metabolizing enzyme substrate
- DG01633  CYP3A/CYP3A4 substrate
- DG02913  CYP3A4 substrate

Name of this drug: Manidipine (INN)
KEGG drug D08155
Also called: Manidipine 6300; Artedil (TN)

[Classification]
- Anatomical Therapeutic Chemical (ATC) classification > C CARDIOVASCULAR SYSTEM > C08 CALCIUM CHANNEL BLOCKERS > C08C SELECTIVE CALCIUM CHANNEL BLOCKERS WITH MAINLY VASCULAR EFFECTS > C08CA Dihydropyridine derivatives > C08CA11 Manidipine
- Drug groups > Cardiovascular agent > DG01575  Calcium channel blocker > DG01496  Calcium channel L type blocker > DG00324  Manidipine
- Drug groups > Cardiovascular agent > DG03231  Antihypertensive > DG01928  Dihydropyridine calcium channel blocker > DG00324  Manidipine
- Drug groups > Metabolizing enzyme substrate > DG01633  CYP3A/CYP3A4 substrate > DG02913  CYP3A4 substrate > DG00324  Manidipine
- Target-based classification of drugs > Ion channels > Voltage-gated ion channels > Calcium channels > CACNA1-L
- Drug metabolizing enzymes and transporters [br08309.html] > Drug metabolizing enzymes

[Comment]
- Dihydropyridine derivative
- ATC code: C08CA11
- Chemical structure group: DG00324
- Product (DG00324): D01553<JP>

[Cross-references]
- CAS: 120092-68-4
- PubChem: 96024845
- LigandBox: D08155
